Reaction: H(+) (MNXM1) [side 1] + ADP (MNXM40333) [side 1] + 1-Eicosenoylglycerophosphocholine (Delta 11) ,Sn1-Lpc (20:1) (MNXM744813) [side 2] + phosphate (MNXM9) [side 1] = ATP (MNXM3) [side 1] + 1-Eicosenoylglycerophosphocholine (Delta 11) ,Sn1-Lpc (20:1) (MNXM744813) [side 1] + H2O (WATER) [side 1]
Mass and charge balanced. Transport between compartments.

The same reaction in each source database:
- BiGG: ADP C10H12N5O10P2 [cytosol] + H+ [cytosol] + Phosphate [cytosol] + 1-Eicosenoylglycerophosphocholine (Delta 11) ,Sn1-Lpc (20:1) [extracellular] = ATP C10H12N5O13P3 [cytosol] + H2O H2O [cytosol] + 1-Eicosenoylglycerophosphocholine (Delta 11) ,Sn1-Lpc (20:1) [cytosol]

Names: Transport of 1-Eicosenoylglycerophosphocholine (Delta 11) , Sn1-Lpc (20:1)

Source identifiers: BiGG PCHOLN201_HSABCt
MetaNetX MNXR160402
